Sash3 (MGI:MGI:1921381)
Organism: Mus musculus
Type: Gene Ontology causal activity model

Annotated activities:
- Sash3 acts causally upstream of or within homeostasis of number of cells within a tissue (occurs in thymus; acts on population of B cell) [PMID 16227612]
- Sash3 acts causally upstream of or within homeostasis of number of cells within a tissue (occurs in Peyer's patch; acts on population of B cell) [PMID 16227612]
- Sash3 acts causally upstream of or within positive regulation of interleukin-10 production [PMID 16227612]
- Sash3 acts causally upstream of or within positive regulation of CD4-positive, alpha-beta T cell differentiation [PMID 16227612]
- Sash3 acts causally upstream of or within positive regulation of organ growth [PMID 16227612]
- Sash3 acts causally upstream of or within homeostasis of number of cells within a tissue (occurs in spleen; acts on population of B cell) [PMID 16227612]
- Sash3 acts causally upstream of or within positive regulation of type II interferon production [PMID 16227612]
- Sash3 acts causally upstream of or within positive regulation of tumor necrosis factor production [PMID 16227612]
- Sash3 acts causally upstream of or within positive regulation of B cell proliferation [PMID 16227612]
- Sash3 acts causally upstream of or within positive regulation of lymphocyte activation [PMID 16227612]
- Sash3 acts causally upstream of or within positive regulation of immunoglobulin production [PMID 16227612]
- Sash3 acts causally upstream of or within positive regulation of interleukin-2 production [PMID 16227612]
- Sash3 acts causally upstream of or within positive regulation of T cell proliferation [PMID 16227612]
- Sash3 acts causally upstream of or within homeostasis of number of cells within a tissue (occurs in lymph node; acts on population of B cell) [PMID 16227612]
- Sash3 acts causally upstream of or within positive regulation of interleukin-4 production [PMID 16227612]
- Sash3 acts causally upstream of or within positive regulation of T cell cytokine production [PMID 16227612]
- Sash3 acts causally upstream of or within positive regulation of adaptive immune response [PMID 16227612]
Other statements:
- Sash3 (located in cytoplasm) [PMID 16227612]
- Sash3 (located in nucleus) [PMID 16227612]